Pathway figure: Steroidogenesis including the classic androgen pathway (dark blue) and the alternative androgen biosynthesis pathway (light blue), both resulting in the synthesis of potent 5Alpha-dihydrotestosterone (DHT)
Paper: Reply to Flück et al.: Alternative androgen pathway biosynthesis drives fetal female virilization in P450 oxidoreductase deficiency. Nicole Reisch, et al. Proc Natl Acad Sci U S A. 2020 Jun 30;117(26):14634-14635. PMC7334537, F1
Automatic matches of the figure's words to Homo sapiens gene names (unchecked): POR, CYP21A2, CYP17A1, SRD5A1, CYP19A1, SRD5A2

Caption: Schematic representation of steroidogenesis including the classic androgen pathway (dark blue) and the alternative androgen biosynthesis pathway (light blue), both resulting in the synthesis of potent 5α-dihydrotestosterone (DHT). Alternative pathway steroids are 5α-reduced upon pathway entry and therefore cannot be aromatized. The electron donor enzyme P450 oxidoreductase (POR) supports the activities of CYP21A2 21-hydroxylase (yellow), CYP17A1 17α-hydroxylase (white), CYP17A1 17,20-lyase (blue), and CYP19A1 aromatase (pink) in a mutation-dependent, differential manner.
